L-tryptophan biosynthesis in Yersinia pseudotuberculosis serotype O:1b (strain IP 31758)

Class: Amino-acid biosynthesis

Sub-pathway: L-tryptophan from chorismate
Step 2 of 5: Anthranilate phosphoribosyltransferase, gene trpD (YpsIP31758_1934), UniProt A7FI31, EC 2.4.2.18
  N-(5-phospho-beta-D-ribosyl)anthranilate + diphosphate = 5-phospho-alpha-D-ribose 1-diphosphate + anthranilate [RHEA:11768]
  Cofactors: Mg(2+)
  Evidence for the pathway: by sequence model
Step 5 of 5: Tryptophan synthase alpha chain, gene trpA (YpsIP31758_1937), UniProt A7FI34, EC 4.2.1.20
  (1S,2R)-1-C-(indol-3-yl)glycerol 3-phosphate + L-serine = D-glyceraldehyde 3-phosphate + L-tryptophan + H2O [RHEA:10532]
  Function: The alpha subunit is responsible for the aldol cleavage of indoleglycerol phosphate to indole and glyceraldehyde 3-phosphate.
  Evidence for the pathway: by sequence model
Step 5 of 5: Tryptophan synthase beta chain, gene trpB (YpsIP31758_1936), UniProt A7FI33, EC 4.2.1.20
  (1S,2R)-1-C-(indol-3-yl)glycerol 3-phosphate + L-serine = D-glyceraldehyde 3-phosphate + L-tryptophan + H2O [RHEA:10532]
  Cofactors: pyridoxal 5'-phosphate
  Evidence for the pathway: by sequence model
